SLC2A11 (Homo sapiens): relations recorded in Comparative Toxicogenomics Database
Gene-to-gene relations here were derived automatically, often by joining two papers through a shared chemical. They need not mean that one gene acts on the other.

SLC2A11 has its state changed by AQP7 [PMID 11972053, 32406909]; AQP9 [PMID 11972053, 19341753, 32406909]; AS3MT [PMID 28537708, 32406909]; CTSL [PMID 23968587, 32406909]; GSTO1 [PMID 16930657, 32406909]; PNP [PMID 12928150, 19248796, 32406909]; SLCO1B1 [PMID 16479312, 32406909].
SLC2A11 is affected by 2,3,7,8-tetrachlorodibenzodioxine [PMID 20106945, 21632981, 22903824]; aristolochic acid A [PMID 33212167]; arsenite(3-) [PMID 32406909]; benzo[a]pyrene [PMID 22316170, 27901495]; butanal [PMID 26079696]; cadmium dichloride [PMID 25596134]; cidofovir anhydrous [PMID 25596134]; cisplatin [PMID 25596134, 27392435, 27594783]; clodronic acid [PMID 25596134]; copper(II) sulfate [PMID 19549813]; cyclosporin A [PMID 25596134]; dioxygen [PMID 25596134]; leflunomide [PMID 28988120]; zidovudine [PMID 24292225]; zoledronic acid [PMID 25596134].
SLC2A11 is in a complex with G3BP1.